Pathway figure: Illustration of the molecular pathway of ACSS2 and ACLY mediated acetyl‐CoA generation
Paper: ACSS2 involved in acetyl‐CoA synthesis regulates skeletal muscle function. Mekala Gunasekaran, et al. FEBS Lett. 2025 Sep 12;599(19). PMC12519054, F1
Text mining of the figure suggests these Homo sapiens genes: ACSS1, HMGCR, ACSS2, ACLY
Text mining of the figure suggests these Mus musculus genes: Acss1, Hmgcr, Acss2, Acly

Caption: Illustration of the molecular pathway of ACSS2 and ACLY mediated acetyl‐CoA generation. Acetyl‐CoA serves as the central regulator of two major downstream metabolic pathways of fatty acid and cholesterol synthesis. The diagram was generated using BioRender under a license permitting its use in publications
